Equation: pelargonidin 3-O-rutinoside + UDP-alpha-D-glucose = pelargonidin 3-O-rutinoside 5-O-beta-D-glucoside + UDP + H(+)
Participants:
- pelargonidin 3-O-rutinoside [pelargonidin 3-O-rutinoside betaine]: CHEBI:60048; formula C27H30O14, charge 0; SMILES C[C@@H]1O[C@@H](OC[C@H]2O[C@@H](Oc3cc4c([O-])cc(O)cc4[o+]c3-c3ccc(O)cc3)[C@H](O)[C@@H](O)[C@@H]2O)[C@H](O)[C@H](O)[C@H]1O
- UDP-alpha-D-glucose [UDP-α-D-glucose(2−)]: CHEBI:58885; formula C15H22N2O17P2, charge -2; SMILES O=c1ccn([C@@H]2O[C@H](COP(=O)([O-])OP(=O)([O-])O[C@H]3O[C@H](CO)[C@@H](O)[C@H](O)[C@H]3O)[C@@H](O)[C@H]2O)c(=O)[nH]1
- pelargonidin 3-O-rutinoside 5-O-beta-D-glucoside [pelargonidin 3-O-rutinoside 5-O-β-D-glucoside betaine]: CHEBI:60001; formula C33H40O19, charge 0; SMILES C[C@@H]1O[C@@H](OC[C@H]2O[C@@H](Oc3cc4c(O[C@@H]5O[C@H](CO)[C@@H](O)[C@H](O)[C@H]5O)cc([O-])cc4[o+]c3-c3ccc(O)cc3)[C@H](O)[C@@H](O)[C@@H]2O)[C@H](O)[C@H](O)[C@H]1O
- UDP [UDP(3−)]: CHEBI:58223; formula C9H11N2O12P2, charge -3; SMILES O=c1ccn([C@@H]2O[C@H](COP(=O)([O-])OP(=O)([O-])[O-])[C@@H](O)[C@H]2O)c(=O)[nH]1
- H(+) [hydron]: CHEBI:15378; formula H, charge 1; SMILES [H+]
Reaction SMILES (left to right): C[C@@H]1O[C@@H](OC[C@H]2O[C@@H](OC3=C/C4=C([O-])C=C(O)C=C4/[O+]=C\3C3=CC=C(O)C=C3)[C@H](O)[C@@H](O)[C@@H]2O)[C@H](O)[C@H](O)[C@H]1O.O=C1C=CN([C@@H]2O[C@H](COP(=O)([O-])OP(=O)([O-])O[C@H]3O[C@H](CO)[C@@H](O)[C@H](O)[C@H]3O)[C@@H](O)[C@H]2O)C(=O)N1>>C[C@@H]1O[C@@H](OC[C@H]2O[C@@H](OC3=C/C4=C(O[C@@H]5O[C@H](CO)[C@@H](O)[C@H](O)[C@H]5O)C=C([O-])C=C4/[O+]=C\3C3=CC=C(O)C=C3)[C@H](O)[C@@H](O)[C@@H]2O)[C@H](O)[C@H](O)[C@H]1O.O=C1C=CN([C@@H]2O[C@H](COP(=O)([O-])OP(=O)([O-])[O-])[C@@H](O)[C@H]2O)C(=O)N1.[H+]
Status: approved, chemically balanced.

Literature: PMID:18375606

Enzyme classification: EC 2.4.1.116, cyanidin 3-O-rutinoside 5-O-glucosyltransferase
Cross-references: MetaCyc RXN-7832; KEGG R06803
Rhea entry RHEA:24861.
